2-Hydroxyphytanoyl-CoA (cpd04546) in ModelSEED biochemistry

formula C41H70N7O18P3S, charge -4, mass 1074.0; SMILES CC(C)CCCC(C)CCCC(C)CCCC(C)C(O)C(=O)SCCNC(=O)CCNC(=O)[C@H](O)C(C)(C)COP(=O)([O-])OP(=O)([O-])OC[C@H]1O[C@@H](n2cnc3c(N)ncnc32)[C@H](O)[C@@H]1OP(=O)([O-])[O-]; InChIKey WNVFJMYPVBOLKV-YLNUKALLSA-J

Synonyms: 2-hydroxy-3,7,11,15-tetramethylhexadecanoyl-CoA(4-); 2-hydroxy-3,7,11,15-tetramethylhexadecanoyl-coenzyme A(4-); 2-hydroxyphytanoyl-coenzyme A(4-); 3'-phosphonatoadenosine 5'-{3-[(3R)-3-hydroxy-4-{[3-({2-[(2-hydroxy-3,7,11,15-tetramethylhexadecanoyl)sulfanyl]ethyl}amino)-3-oxopropyl]amino}-2,2-dimethyl-4-oxobutyl] diphosphate}; alpha-hydroxyphytanoyl-CoA(4-)

KEGG C07343; MetaCyc 2-HYDROXYPHYTANOYL-COA; ChEBI 57334; BiGG phyt2ohcoa

Formed in:
- O2 + 2-Oxoglutarate + Phytanoyl-CoA => CO2 + Succinate + 2-Hydroxyphytanoyl-CoA (rxn03988, EC 1.14.11.18)
- O2 + 2-Oxoglutarate + phytanoyl-CoA => CO2 + Succinate + 2-Hydroxyphytanoyl-CoA (rxn49029)
Consumed in:
- 2-Hydroxyphytanoyl-CoA <=> Formyl-CoA + 2,6,10,14-tetramethylpentadecanal (rxn41783)